Organism: Homo sapiens

Regulation collected from pathway and interaction resources:
- CSNK1D (Casein kinase I isoform delta) acts on [this gene product] [BioGRID, HINT, HPRD, PhosphoPoint, Wang; PMID 12270714, 32707033, 33961781]
- PRKACA (cAMP-dependent protein kinase catalytic subunit alpha) acts on [this gene product] [CA1, Cui2007, HINT, PhosphoSite, Wang; PMID 10390370, 32707033, 35271311]
- ATM (Serine-protein kinase ATM) acts on [this gene product] [SPIKE; PMID 17525332]
- CSNK1E (Casein kinase I isoform epsilon) acts on [this gene product] [HPRD, PhosphoPoint, Wang; PMID 12270714]
- ITGAL (Integrin alpha-L) activates [this gene product] [SIGNOR; PMID 16339516]
- PKN1 (Serine/threonine-protein kinase N1) acts on [this gene product] [HINT, HPRD, Lit-BM-17, PhosphoPoint, Wang; PMID 10358086]
- PRKCE (Protein kinase C epsilon type) acts on [this gene product] [HPRD, PhosphoPoint, Wang; PMID 10945988]
- AR (Androgen receptor) regulates transcription of [this gene product] [HTRIdb; PMID 20610535]
- FOXP3 (Forkhead box protein P3) regulates transcription of [this gene product] [HTRIdb; PMID 20554955]
- Phosphorylation at Ser43 by PRKACA [PhosphoSite]
- Binding partners, no direction known: CALM3 [HINT, HPRD, Lit-BM-17; PMID 12221128, 33961781]; CDK5RAP2 [HINT, Wang; PMID 26297806, 35709258]; DISC1 [HINT, SPIKE; PMID 14623284, 17043677, 17145710]; DYNLL1 [HINT, Wang; PMID 33961781, 35271311]; GRIN2A [CA1, Cui2007, Wang; PMID 9482789]; KCNQ1 [BioGRID, HINT, HPRD; PMID 18093912, 11799244]; MAPRE1 [HINT, Wang; PMID 33961781, 35271311]; PCNT [HPRD, Wang; PMID 12221128]; PPP1CA [HPRD, Wang; PMID 10358086]; PPP1CC [CA1, Cui2007, Wang; PMID 10390370]; PRKAR2B [HPRD, Wang; PMID 11799244]

Intercellular roles and location: intracellular

Target: AKAP9
Identifier: Q99996
Protein name: A-kinase anchor protein 9